Data on one enzyme class from the literature (BRENDA) (part 13 of 17)
Reaction: nucleoside triphosphate + RNAn = diphosphate + RNAn+1
Substrates and products in Cucumber mosaic virus: nucleoside triphosphate + RNAn -> diphosphate + RNAn+1 (GTP + CMV RNA, yeast RNA or poly(C)) [Clark 1974]; nucleoside triphosphate + RNAn -> diphosphate + RNAn+1 (the enzyme is completely dependent on exogenous template. The enzyme utilizes a variety of viral RNAs and CMV satellite RNA as template for minus-strand synthesis. Cellular RNAs are not used as templates) [Quadt 1991]; nucleoside triphosphate + RNAn -> diphosphate + RNAn+1 [Gill 1981]; nucleoside triphosphate + RNAn -> diphosphate + RNAn+1 (the enzyme copies CMV RNA and several other viral RNAs, Brome mosaic virus RNA, Alfalfa mosaic virus RNA and Tobacco mosaic virus RNA. Activity with poly(C) and poly(U) but not poly(A) or poly(G). The product with CMV RNA as template is heterogenous in size with a peak length of about 150 residues) [Kumarasamy 1979]
Metals and ions in Cucumber mosaic virus: Mg2+ (optimal concentration is 13 mM) [Clark 1974]
Inhibitors (-) in Cucumber mosaic virus: pancreatic RNase (0.006 mg/ml, marked inhibition) [Clark 1974]; ribosomal RNA [Quadt 1991]
Specific activity in Cucumber mosaic virus: 0.00088 µmol/min/mg (reaction with CMV RNA) [Clark 1974]; 0.0015 µmol/min/mg (reaction with poly(C)) [Clark 1974]; 0.000000289 µmol/min/mg [Quadt 1991]; 0.012 µmol/min/mg (activity with CMV RNA) [Kumarasamy 1979]; 0.13 µmol/min/mg (activity with poly(C)) [Kumarasamy 1979]
Localisation in Cucumber mosaic virus: in soluble and particulate fractions of extract of Cucumis sativus infected with Cucumber mosaic virus [Gill 1981]; soluble [Kumarasamy 1979]
Molecular weight in Cucumber mosaic virus: presence of two protein bands of MW 110000 Da and 100000 Da which are present in fractions from CMV-infected plants but not from healthy plants [Gill 1981]; a major polypeptide of 100000 Da is specific for the RNA replicase, determined by SDS-PAGE [Kumarasamy 1979]
Storage in Cucumber mosaic virus: -15°C, buffer containing 30% glycerol, complete loss of activity after 2-3 days [Clark 1974]; 0°C, buffer containing 30% glycerol, complete loss of activity after 1-2 days [Clark 1974]
Purification in Cucumber mosaic virus: partial [Clark 1974, Gill 1981]
Natural substrates and products in Coxsackievirus B3: nucleoside triphosphate + RNAn -> diphosphate + RNAn+1 [Shen 2017]
Substrates and products in Coxsackievirus B3: nucleoside triphosphate + RNAn -> diphosphate + RNAn+1 [Jabafi 2007]; nucleoside triphosphate + RNAn -> diphosphate + RNAn+1 (using poly(rA)/(dT)15 as a template-primer system) [Gruez 2008]
Metals and ions in Coxsackievirus B3: Mg2+ (optimum concentration at 0.8 mM) [Gruez 2008]; Mn2+ (optimum concentration at 0.1 mM, RdRp is twice as active at the Mn2+ concentration optimum compared to that of Mg2+) [Gruez 2008]
Variants in Coxsackievirus B3: F364A (the hydrophobic mutation leads to conformations with closed active site) [Shen 2017]; F364W (the mutant enzym has no preference between the open and closed active sites, similar to wild-type enzyme) [Shen 2017]; F364Y (mutation results in structure with open active site) [Shen 2017]
Crystal structure in Coxsackievirus B3: crystallization using a nanolitre-drop crystallization robot, 2.1 A resolution [Jabafi 2007]; nanolitre-drop crystallization, with 2.0 M (NH4)2SO4, 100 mM CAPS pH 10.5, 200 mM Li2SO4 [Jabafi 2007]; in complex with its protein primer VPg and diphosphate, hanging drop vapour diffusion method, in 20 mM Tris (pH 9.0), 300 mM NaCl, 15% glycerol, 0.5 mM Tris(2-carboxyethyl)phosphine [Gruez 2008]
Cloning in Coxsackievirus B3: expressed in Escherichia coli [Jabafi 2007]; expression in Escherichia coli [Jabafi 2007]
Purification in Coxsackievirus B3: chelating Sepharose flast flow resin chromatography and Superdex 200 gel filtration [Jabafi 2007]
Substrates and products in Caenorhabditis elegans: nucleoside triphosphate + RNAn -> diphosphate + RNAn+1 [Iyer 2003]
Function in Caenorhabditis elegans: malfunction (RRF-3 mutation is involved in compromised spermatogenesis, that accounts for reduced brood size and X-chromosome loss from rrf-3 mutant hermaphrodites) [Gent 2009]; physiological function (RRF-3 is required for spermatocyte cell division, overview) [Gent 2009]; physiological function (expression in Drosophila melanogaster enhances transitive dsRNA-dependent silencing) [Duan 2013]; physiological function (expression in Drosophila melanogaster triggers transcriptional silencing of unpaired DNA during embryonic mitosis. Isoform ego-1 triggers dsRNA-independent silencing, specifically of transgenes. The strain w, da-Gal4, UAST-ego-1, constitutively expressing ego-1, is capable of silencing transgene including dsRNA hairpin upon a single cross) [Duan 2013]
Source tissue in Caenorhabditis elegans: sperm [Gent 2009]
Variants in Caenorhabditis elegans: identification of RRF-3 siRNAs, overview. RRF-3 suppression by siRNA results in pleiotropic effects in sperm development, the sperm defects lead to embryonic lethality, nuclei of the mutant sperms are surrounded by ectopic microtubule structures with spindle abnormalities, phenotype, overview [Gent 2009]
Subunits in Caenorhabditis elegans: evolutionary connection between the catalytic subunits of DNA-dependent RNA polymerases and eukaryotic RNA-dependent RNA polymerases. Eukaryotic RNA-dependent RNA polymerases share the catalytic double psi barel domain, containing a signature metal-coordination motif, with the universally conserved beta-subunit of DNA-dependent RNA polymerase [Iyer 2003]
Cloning in Caenorhabditis elegans: expression of ego-1 in the P19 EC cell line derived of murine embryonal carcinoma stem cells, co-expression with si RNA leads to gene silencing that is enhanced by ego-1, overview [Esmaeili 2009]
Application in Caenorhabditis elegans: molecular biology (the enzyme, that is absent in mammalian cells, enhances the effect of siRNA expression on target gene expression in mammalian cells, when coexpressed, for amplifying the use of hairpin siRNA expression vectors for gene silencing, method development, overview) [Esmaeili 2009]
Substrates and products in black beetle virus: nucleoside triphosphate + RNAn -> diphosphate + RNAn+1 (full-length negative strand BBV RNAs are synthesized) [Guarino 1981]; UTP + RNAn -> diphosphate + RNAn+1 [Guarino 1981]
Metals and ions in black beetle virus: K+ (slight stimulation by potassium acetate, optimal activity at 60 mM) [Guarino 1981]; Mg2+ (required, optimal activity with 10-20 mM magnesium acetate) [Guarino 1981]; Mn2+ (Mg2+ requirement can be partially replaced by Mn2+) [Guarino 1981]
Inhibitors (-) in black beetle virus: Cl- [Guarino 1981]; Mn2+ (above 2 mM) [Guarino 1981]; RNase (pancreatic RNAse and T1 RNAse) [Guarino 1981]
KM in black beetle virus: 0.03 mM for UTP (pH 8.2, 29°C) [Guarino 1981]
Specific activity in black beetle virus: 0.00000016 µmol/min/mg [Guarino 1981]
Localisation in black beetle virus: particulate material of cells of Drosophila melanogaster infected with Black beetle virus [Guarino 1981]
Source tissue in black beetle virus: cells of Drosophila melanogaster infected with Black beetle virus [Guarino 1981]
pH optimum in black beetle virus: 8.2 [Guarino 1981]
pH range in black beetle virus: 7.6-9 (pH 7.6: about 70% of maximal activity, pH 9.0: about 80% of maximal activity) [Guarino 1981]
Temperature optimum in black beetle virus: 29 °C [Guarino 1981]
Temperature range in black beetle virus: 18-37 °C (18°C: about 50% of maximal activity, 37°C: about 50% of maximal activity) [Guarino 1981]
Storage in black beetle virus: -70°C, stable for several months [Guarino 1981]
Substrates and products in Severe acute respiratory syndrome-related coronavirus: enzyme shows both primer-dependent and primer-independent RNA synthesis activities using homopolymeric RNA templates. It preferentially copies homopolymeric pyrimidine RNA templates in the absence of an added oligonucleotide primer and is also able to initiate de novo RNA synthesis from the 3'-ends of both the plus- and minus-strand genome of human SARS coronavirus, using the 3'-terminal 36- and 37-nt RNA, respectively [Ahn 2012]
Metals and ions in Severe acute respiratory syndrome-related coronavirus: Mn2+ (strictly dependent on Mn2+) [Ahn 2012]
Inhibitors (-) in Severe acute respiratory syndrome-related coronavirus: aurintricarboxylic acid [Morse 2020]; the high sequence conservation between SARS-CoV RNA-dependent RNA polymerase (RdRp) and SARS-CoV-2 RNA polymerase makes it very likely that any potent agents developed for the SARS-CoV RdRp will exhibit equal potency and efficacy on the SARS-CoV-2 enzyme [Morse 2020]; remdesivir [Morse 2020]; ribavirin [Morse 2020]
Function in Severe acute respiratory syndrome-related coronavirus: drug target (the high sequence conservation between SARS-CoV RNA-dependent RNA polymerase (RdRp) and SARS-CoV-2 RNA polymerase makes it very likely that any potent agents developed for the SARS-CoV RdRp will exhibit equal potency and efficacy on the SARS-CoV-2 enzyme) [Morse 2020]
Storage in Severe acute respiratory syndrome-related coronavirus: -80°C, stable for at least 3 months [Ahn 2012]
Cloning in Severe acute respiratory syndrome-related coronavirus: RdRp gene, nucleotide and amino acid sequence determination and analysis, genome organization, detailed phylogenetic analysis and reclassification of SARS-CoVs, overview [Tang 2009]; expression in Escherichia coli [Ahn 2012]
Purification in Severe acute respiratory syndrome-related coronavirus: recombinant protein [Ahn 2012]
Natural substrates and products in Respiratory syncytial virus type A: nucleoside triphosphate + RNAn -> diphosphate + RNAn+1 (the enzyme (RdRP) is essential for both transcription and replication of the viral RNA genome) [Balakrishnan 2020]
Substrates and products in Respiratory syncytial virus type A: ATP + RNAn -> diphosphate + RNAn+1 (RNA template with the first 25 nucleotides from the TrC (Trailer complement) sequence) [Balakrishnan 2020]; CTP + RNAn -> diphosphate + RNAn+1 (RNA template with the first 25 nucleotides from the TrC (Trailer complement) sequence) [Balakrishnan 2020]; GTP + RNAn -> diphosphate + RNAn+1 (RNA template with the first 25 nucleotides from the TrC (Trailer complement) sequence) [Balakrishnan 2020]; UTP + RNAn -> diphosphate + RNAn+1 (RNA template with the first 25 nucleotides from the TrC (Trailer complement) sequence) [Balakrishnan 2020]
Activators (+) in Respiratory syncytial virus type A: L-protein (the intact L protein is essential for enzyme (RdRP) activity and optimal RNA binding. In truncated L protein constructs, enzyme activity is abrogated due to their deficiency in RNA template binding) [Balakrishnan 2020]
Inhibitors (-) in Respiratory syncytial virus type A: not sensitive to actinomycin D [Balakrishnan 2020]
KM in Respiratory syncytial virus type A: 0.00018 mM for CTP (30°C, pH 7.5, cosubstrate: RNA template with the first 25 nucleotides from the TrC (Trailer complement) sequence) [Balakrishnan 2020]; 0.0011 mM for RNAn (30°C, pH 7.5, RNA template with the first 25 nucleotides from the TrC (Trailer complement) sequence) [Balakrishnan 2020]; 0.0014 mM for UTP (30°C, pH 7.5, cosubstrate: RNA template with the first 25 nucleotides from the TrC (Trailer complement) sequence) [Balakrishnan 2020]; 0.0027 mM for GTP (30°C, pH 7.5, cosubstrate: RNA template with the first 25 nucleotides from the TrC (Trailer complement) sequence) [Balakrishnan 2020]; 0.0085 mM for ATP (30°C, pH 7.5, cosubstrate: RNA template with the first 25 nucleotides from the TrC (Trailer complement) sequence) [Balakrishnan 2020]
Function in Respiratory syncytial virus type A: physiological function (the enzyme (RdRP) is essential for both transcription and replication of the viral RNA genome) [Balakrishnan 2020]
Variants in Respiratory syncytial virus type A: N812A (active site variant of RSV L-protein in the RSV L/P complex. The RSV L(N812A)/P complex does not produce RNA products with TrC sequence RNA as template) [Balakrishnan 2020]
Subunits in Respiratory syncytial virus type A: the core polymerase in respiratory syncytial virus (RSV) is composed of two proteins, a 250 kDa polymerase subunit (L), which contains the RNA-dependent RNA polymerase, the polyribonucleotidyl transferase (PRNTase, capping), and the methyltransferase enzymatic domains essential for viral transcription and replication, and the 27 kDa phosphoprotein (P) accessory protein [Balakrishnan 2020]
Natural substrates and products in Murine norovirus 1: nucleoside triphosphate + RNAn -> diphosphate + RNAn+1 [Smertina 2019]
Inhibitors (-) in Murine norovirus 1: MNV-1 replication is insensitive to the fungal metabolite brefeldin A and consistently does not appear to recruit coatomer protein complex I, COPI, or COPII component proteins during replication [Hyde 2009]; 1-benzyl-N-(2,3-dimethylphenyl)-3,5-dimethyl-1H-pyrazole-4-carboxamide (NIC04, in combination with NIC02, i.e. N-(3-cyano-5,6-dihydro-4H-cyclopenta[b]thiophen-2-yl)-4-methyl-2-phenyl-1,3-thiazole-5-carboximidic acid) [Smertina 2019]; 1H-benzimidazole-5-carboxylic acid, 2-[4-[[4'-chloro-4-(2-oxo-1-pyrrolidinyl)[1,1'-biphenyl]-2-yl]methoxy]-2-fluorophenyl]-1-cyclohexyl hydrochloride (i.e. JTK-109) [Smertina 2019]; 2'-C-methylcytidine [Smertina 2019]; 8,8'-[carbonylbis(imino-3,1-phenylene carbonylimino)]bis(1,3,5-naphthalene-trisulfonic acid) (i.e. NF023) [Smertina 2019]; favipiravir [Smertina 2019]; N-(3-cyano-5,6-dihydro-4H-cyclopenta[b]thiophen-2-yl)-4-methyl-2-phenyl-1,3-thiazole-5-carboximidic acid (NIC02, in combination with NIC04, i.e. 1-benzyl-N-(2,3-dimethylphenyl)-3,5-dimethyl-1H-pyrazole-4-carboxamide) [Smertina 2019]; suramin [Smertina 2019]
IC50 in Murine norovirus 1: 0.00007 mM for suramin (pH and temperature not specified in the publication) [Smertina 2019]; 0.0002 mM for 8,8'-[carbonylbis(imino-3,1-phenylene carbonylimino)]bis(1,3,5-naphthalene-trisulfonic acid) (pH and temperature not specified in the publication) [Smertina 2019]
Source tissue in Murine norovirus 1: the MNV-1 replication complex is localized to virus-induced vesicle clusters formed in the cytoplasm of infected RAW264.7 cells, both dsRNA and MNV-1 NS7 localize to the limiting membrane of the individual clusters, immunohistochemnic analysis, overview [Hyde 2009]
Natural substrates and products in Oryza sativa: pseudogene-derived antisense siRNAs can be produced in specific rice developmental stages or physiological growth conditions, suggesting their potentially important roles in normal rice development involving RDR2, or small RNAs from rice pseudogenes might also function as natural antisense siRNAs either by interacting with the complementary sense RNAs from functional parental genes or by forming double-strand RNAs with transcripts of adjacent paralogous pseudogenes, function classification of rice pseudogenes, overview [Guo 2009]
Substrates and products in Oryza sativa: nucleoside triphosphate + RNAn -> diphosphate + RNAn+1 [Iyer 2003]
Inhibitors (-) in Oryza sativa: some pseudogene-derived siRNAs may be implicated in repressing pseudogene transcription involving RDR2 [Guo 2009]
Function in Oryza sativa: physiological function (isoform RDR6 acts in the biogenesis of various types and sizes of small RNAs. An rdr6-1 mutant, which is temperature sensitive and shows spikelet defects, displays reduced accumulation of trans-acting siR-auxin response factors, the conserved trans-acting siRNAs derived from the TAS3 locus, and ectopic expression of trans-acting siR-auxin response factors target genes. 21-Nucleotide phased small RNAs are also largely dependent on isoform RDR6. Isoform RDR6 has a strong impact on the accumulation of 24-nt phased small RNAs, but not on unphased ones) [Song 2012]; physiological function (RNA-dependent RNA polymerase 6 is a core component of the small RNA biogenesis pathway. Based on its core role in small RNA processing, it plays an important role in plant development and immunity. The enzyme plays an important role in DNA methylation. It contributes to double-strand break formation in meiosis) [Liu 2020]
Subunits in Oryza sativa: evolutionary connection between the catalytic subunits of DNA-dependent RNA polymerases and eukaryotic RNA-dependent RNA polymerases. Eukaryotic RNA-dependent RNA polymerases share the catalytic double psi barel domain, containing a signature metal-coordination motif, with the universally conserved beta-subunit of DNA-dependent RNA polymerase [Iyer 2003]
Cloning in Oryza sativa: identification and genomic analysis of 11956 non-transposon-related rice pseudogenes, most of which are from gene duplications, 145 of these pseudogenes potentially give rise to antisense small RNAs. 50% of these antisense RNAs are 24-nucleotides long, a feature often seen in plant repeat-associated small interfering RNAs produced by RNA-dependent RNA polymerase and Dicer-like protein 3 [Guo 2009]
Substrates and products in Dengue virus type 3: ATP + RNAn -> diphosphate + RNAn+1 [Konkolova 2020]; CTP + RNAn -> diphosphate + RNAn+1 [Konkolova 2020]; GTP + RNAn -> diphosphate + RNAn+1 [Konkolova 2020]; UTP + RNAn -> diphosphate + RNAn+1 [Konkolova 2020]
Inhibitors (-) in Dengue virus type 3: 5-[[(4-chlorophenyl)sulfonyl]amino]-2-methyl-1-benzofuran-3-carboxylic acid (crystallization data, the inhibitor binds to the protein as a dimer and causes conformational changes in the protein) [Noble 2013]; remdesivir triphosphate (remdesivir or its derivatives have the potential to become broad-spectrum antiviral agent effective against many RNA viruses) [Konkolova 2020]
IC50 in Dengue virus type 3: 0.0014 mM for remdesivir triphosphate (pH and temperature not specified in the publication) [Konkolova 2020]
Function in Dengue virus type 3: physiological function (Flavivirus replication occurs on the ER and is regulated by many mechanisms and factors. NS5, which consists of a C-terminal RNA-dependent RNA polymerase (RdRp) domain and an N-terminal methyltransferase domain, plays a pivotal role in genome replication and capping. The C-terminal RdRp domain acts as the polymerase for RNA synthesis and cooperates with diverse viral proteins to facilitate productive RNA proliferation within the replication complex. RdRp recognizes the initiation site of the genome via an RdRp-UTR interaction, the interaction between RdRp and NS3 promotes NTPase and helicase activity, and the interaction between the RdRp and the MTase is involved in new RNA synthesis. The RdRp is indispensable for flavivirus replication because of not only its own polymerase activity, but also its interactions with other viral proteins and RNAs, which leads to efficient genomic RNA replication) [BRENDA reference 760229]
Crystal structure in Dengue virus type 3: native and in complex with inhibitor 5-[[(4-chlorophenyl)sulfonyl]amino]-2-methyl-1-benzofuran-3-carboxylic acid, to 1.79 and 2.1 A resolution, respectively. The inhibitor binds to the protein as a dimer and causes conformational changes in the protein [Noble 2013]
Cloning in Dengue virus type 3: expression in Escherichia coli [Konkolova 2020]
Function in Cucumis sativus: malfunction (inhibition of RDR1c1/c2 expression leads to increased virus accumulation) [Leibman 2018]; physiological function (the enzyme plays a crucial role in plant defence against viruses) [Leibman 2018]; physiological function (the enzyme plays a crucial role in plant defence against viruses. A constitutive high level of RDR1b gene expression independent of salicylic acid is associated with broad virus resistance) [Leibman 2018]
Expression in Cucumis sativus: up-regulated (ectopic application of salicylic acid induces the expression of cucumber RDR1b gene) [Leibman 2018]; up-regulated (ectopic application of salicylic acid induces the expression of cucumber RDRc1/c2 genes) [Leibman 2018]; up-regulated (ectopic application of salicylic acid induces the expression of RDR1a) [Leibman 2018]; up-regulated (the expression of all CsRDR1 genes is induced by virus infection) [Leibman 2018]; up-regulated (the expression of all CsRDR1 genes is induced by virus infection, after which the expression level of CsRDR1b increases 10-20fold in several virus-resistant cucumber cultivars) [Leibman 2018]; up-regulated (the expression of all CsRDR1 genes is induced by virus infection. CsRDR1c1/c2 genes are highly induced (25-1300fold) in susceptible cucumber cultivars infected with RNA or DNA viruses) [Leibman 2018]
Substrates and products in Brome mosaic virus: nucleoside triphosphate + RNAn -> diphosphate + RNAn+1 (RNAs of Brome mosaic virus and the closely related cowpea Chlorotic mottle virus are the most effective, but some activity is also shown by certain other viral nucleic acids and polyribonucleotides) [Hadidi 1973]; nucleoside triphosphate + RNAn -> diphosphate + RNAn+1 (dependent on and specific for BMV RNA) [Quadt 1990]
Metals and ions in Brome mosaic virus: Mg2+ (optimal activity at 32 mM Mg2+) [Hadidi 1973]
Activators (+) in Brome mosaic virus: RNA (stimulates) [Hadidi 1973]
Inhibitors (-) in Brome mosaic virus: activity is depressed by increasing monovalent ion concentrations [Hadidi 1973]; KCl (reversible inhibition at high concentrations) [Quadt 1990]; RNA (inhibited by high non-template RNA concentrations. This inhibition indicates feedback regulation of minus-strand synthesis) [Quadt 1990]
Specific activity in Brome mosaic virus: 0.000000188 µmol/min/mg [Quadt 1990]
Localisation in Brome mosaic virus: cellular membrane of brome mosaic virus infected Hordeum vulgare [Quadt 1990]
Subunits in Brome mosaic virus: the nonstructural viral protein P1 is a component of the RdRp complex. The P1 protein is associated with at least six proteins in the infected cell [Quadt 1990]
pH optimum in Brome mosaic virus: 8 [Hadidi 1973]
Stability in Brome mosaic virus: purification is vitiated by great instability [Hadidi 1973]
Purification in Brome mosaic virus: purification is vitiated by its great instability [Hadidi 1973]
Substrates and products in Nicotiana tabacum: nucleoside triphosphate + RNAn -> diphosphate + RNAn+1 [Clerx 1978, Iyer 2003]; nucleoside triphosphate + RNAn -> diphosphate + RNAn+1 (the random polymers poly(UG), poly(UC), poly(AG) and poly(AU) serve as more effective templates than homopolymers) [Ikegami 1979]
Metals and ions in Nicotiana tabacum: Mg2+ (maximal activity at 5 mM MgCl2) [Clerx 1978]; Mn2+ (1 mM MnCl2, 65% of the activity with MgCl2) [Clerx 1978]
Function in Nicotiana tabacum: physiological function (Nicotiana benthamiana transformed with isoform RDR1 from Nicotiana tabacum exhibits hypersusceptibility to plum pox potyvirus and other viruses, resembling RDR6-silenced Nicotiana benthamiana. Nicotiana tabacum-RDR1 possesses silencing suppression activity and does not interfere with isoform RDR6-dependent siRNA accumulation but turns out to suppress RDR6-dependent sense-transgenes Isoform RDR1 might have a dual role, contributing, on one hand, to salicylic acid-mediated antiviral defense, and suppressing, on the other hand, the RDR6-mediated antiviral RNA silencing) [Ying 2010]
Source tissue in Nicotiana tabacum: leaf [Clerx 1978, Ikegami 1979]
Subunits in Nicotiana tabacum: evolutionary connection between the catalytic subunits of DNA-dependent RNA polymerases and eukaryotic RNA-dependent RNA polymerases. Eukaryotic RNA-dependent RNA polymerases share the catalytic double psi barel domain, containing a signature metal-coordination motif, with the universally conserved beta-subunit of DNA-dependent RNA polymerase [Iyer 2003]
pH optimum in Nicotiana tabacum: 8 [Clerx 1978]
Temperature optimum in Nicotiana tabacum: 25 °C [Clerx 1978]
Stability in Nicotiana tabacum: the purified enzyme loses most of its activity within 45 min when dialyzed against 10 mM Tris-HCl, pH 8.1, 0.025 M NH4Cl, 0.01 M Kcl, containing only 5% glycerol and no mercaptoethanol, but little activity is lost under these conditions if the glycerol concentration is raised to 30% [Ikegami 1979]

Enzyme: EC 2.7.7.48: RNA-directed RNA polymerase.
Protein in Cucumber mosaic virus: cucumber cotyledons infected with [Clark 1974]; Nicotiana tabacum infected with [Quadt 1991]; Cucumis sativus seedlings infected with [Gill 1981, Kumarasamy 1979]
Protein in Coxsackievirus B3: studied in [Jabafi 2007, Gruez 2008, Shen 2017]
Names used in Coxsackievirus B3: CVB3 RdRp [Jabafi 2007]; protein 3Dpol [Jabafi 2007]; RDRP [Jabafi 2007, Gruez 2008]; RNA-dependent RNA polymerase [Jabafi 2007, Gruez 2008, Shen 2017]; 3Dpol [Gruez 2008, Shen 2017]
Protein in Caenorhabditis elegans: studied in [Iyer 2003, Esmaeili 2009]; gene rrf-3 [Gent 2009]; ego-1 (G5EBQ3), rrf-1 (G5ECM1) (ego-1 (G5EBQ3): isoform ego-1; rrf-1 (G5ECM1): isoform rrf-1) [Duan 2013]
Names used in Caenorhabditis elegans: RDRP [Gent 2009, Esmaeili 2009]; RRF-3 [Gent 2009]; ego-1 [Esmaeili 2009]; RNA-dependent RNA polymerase [Esmaeili 2009]; ego-11 [Duan 2013]; rrf-1 [Duan 2013]
Protein in black beetle virus: Drosophila melanogaster infected with [Guarino 1981]
Protein in Severe acute respiratory syndrome-related coronavirus: i.e. SARS-CoV [Tang 2009]; rep (P0C6X7) (replicase polyprotein 1ab) [Ahn 2012]; rep (P0C6X7) (human, i.e. SARS-CoV) [Morse 2020]
Names used in Severe acute respiratory syndrome-related coronavirus: RDRP [Tang 2009, Ahn 2012, Morse 2020]; RNA-dependent RNA polymerase [Tang 2009]; nonstructural protein 12 [Ahn 2012]; nsp12 [Ahn 2012]
Protein in Respiratory syncytial virus type A: L (X5F520) [Balakrishnan 2020]
Names used in Respiratory syncytial virus type A: L/P RdRP [Balakrishnan 2020]; RNA-dependent RNA polymerase [Balakrishnan 2020]
Protein in Murine norovirus 1: i.e. MNV-1 [Hyde 2009]; ORF1 (Q80J95) [Smertina 2019]
Names used in Murine norovirus 1: NS7 [Hyde 2009]; RNA-dependent RNA polymerase [Hyde 2009, Smertina 2019]; RDRP [Smertina 2019]
Protein in Oryza sativa: SHL2 (Q8LHH9) [Iyer 2003]; 149 pseudogenes [Guo 2009]; isoform RDR 6 [Song 2012]; cv. Zhongxian 3037 [Liu 2020]
Names used in Oryza sativa: RDR2 [Guo 2009]; RNA-dependent RNA polymerase [Guo 2009]; OsRDR6 [Liu 2020]; RDR6 [Liu 2020]; RNA-dependent RNA polymerase 6 [Liu 2020]
Protein in Dengue virus type 3: pol (Q6DLV0) (viral polyprotein) [Noble 2013]; studied in [Konkolova 2020, BRENDA reference 760229]
Names used in Dengue virus type 3: NS5 [Konkolova 2020]; RDRP [Konkolova 2020, BRENDA reference 760229]; RNA-dependent RNA polymerase [Konkolova 2020, BRENDA reference 760229]; NS5 (consists of a C-terminal RNA-dependent RNA polymerase domain and an N-terminal methyltransferase domain) [BRENDA reference 760229]
Protein in Cucumis sativus: A0A0S1YCZ4, A0A0S1YCZ7, A0A1D8RK46, RDR1a (E9NWK6), RDR1 (H3K3Y9) [Leibman 2018]
Names used in Cucumis sativus: RDR1 [Leibman 2018]; RDR1a [Leibman 2018]; RDR1b [Leibman 2018]; RDR1c [Leibman 2018]; RDR1c2 [Leibman 2018]; RNA-dependent RNA polymerase 1 [Leibman 2018]
Protein in Brome mosaic virus: Hordeum vulgare leaf infected with [Hadidi 1973, Quadt 1990]
Protein in Nicotiana tabacum: infected with alfalfa mosaic virus. The synthesis of the viral RNA is mediated by a pre-existing host enzyme, possibly modified by virus-coded proteins [Clerx 1978]; tobacco contains an RNA replicating capability, the amount of which is increased by infection with an RNA virus without noticeable changes in its enzymatic properties [Ikegami 1979]; RdRP (Q9ZRY7) [Iyer 2003]; studied in [Ying 2010]

References:
[Hadidi 1973] Hadidi, A.; Fraenkel-Conrat, H. Characterization and specificity of soluble RNA polymerase of Brome mosaic virus (1973), Virology, 52, 363-372.
[Clark 1974] Clark, G.L.; Peden, K.W.C.; Symons, R.H. Cucumber mosaic virus-induced RNA polymerase: partial purification and properties of the template-free enzyme (1974), Virology, 62, 434-444.
[Quadt 1991] Quadt, R.; Jaspars, E.M.J. Characterization of Cucumber mosaic virus RNA-dependent RNA polymerase (1991), FEBS Lett., 279, 273-276.
[Quadt 1990] Quadt, R.; Jaspars, E.M.J. Purification and characterization of Brome mosaic virus RNA-dependent RNA polymerase (1990), Virology, 178, 189-194.
[Clerx 1978] Clerx, C.M.; Bol, J.F. Properties of solubilized RNA-dependent RNA polymerase from Alfalfa mosaic virus-infected and healthy tobacco plants (1978), Virology, 91, 453-463.
[Gill 1981] Gill, D.S.; Kumarasamy, R.; Symons, R.H. Cucumber mosaic virus-induced RNA replicase: solubilisation and partial purification of the particulate enzyme (1981), Virology, 113, 1-8.
[Kumarasamy 1979] Kumarasamy, R.; Symons, R.H. Extensive purification of the cucumber mosaic virus-induced RNA replicase (1979), Virology, 96, 622-632.
[Guarino 1981] Guarino, L.A.; Kaesberg, P. Isolation and characterization of an RNA-dependent RNA polymerase from Black beetle virus-infected Drosophila melanogaster cells (1981), J. Virol., 40, 379-386.
[Ikegami 1979] Ikegami, M.; Fraenkel-Conrat, H. Characterization of the RNA-dependent RNA polymerase of tobacco leaves (1979), J. Biol. Chem., 254, 149-154.
[Iyer 2003] Iyer, L.M.; Koonin, E.V.; Aravind, L. Evolutionary connection between the catalytic subunits of DNA-dependent RNA polymerases and eukaryotic RNA-dependent RNA polymerases and the origin of RNA polymerases (2003), BMC Struct. Biol., 3, 1-23.
[Jabafi 2007] Jabafi, I.; Selisko, B.; Coutard, B.; De Palma, A.M.; Neyts, J.; Egloff, M.P.; Grisel, S.; Dalle, K.; Campanacci, V.; Spinelli, S.; Cambillau, C.; Canard, B.; Gruez, A. Improved crystallization of the coxsackievirus B3 RNA-dependent RNA polymerase (2007), Acta Crystallogr. Sect. F, 63, 495-498.
[Gruez 2008] Gruez, A.; Selisko, B.; Roberts, M.; Bricogne, G.; Bussetta, C.; Jabafi, I.; Coutard, B.; De Palma, A.M.; Neyts, J.; Canard, B. The crystal structure of coxsackievirus B3 RNA-dependent RNA polymerase in complex with its protein primer VPg confirms the existence of a second VPg binding site on Picornaviridae polymerases (2008), J. Virol., 82, 9577-9590.
[Tang 2009] Tang, X.; Li, G.; Vasilakis, N.; Zhang, Y.; Shi, Z.; Zhong, Y.; Wang, L.F.; Zhang, S. Differential stepwise evolution of SARS coronavirus functional proteins in different host species (2009), BMC Evol. Biol., 9, 52.
[Gent 2009] Gent, J.I.; Schvarzstein, M.; Villeneuve, A.M.; Gu, S.G.; Jantsch, V.; Fire, A.Z.; Baudrimont, A. A Caenorhabditis elegans RNA-directed RNA polymerase in sperm development and endogenous RNA interference (2009), Genetics, 183, 1297-1314.
[Esmaeili 2009] Esmaeili, F. Enhancement of RNA interference effect in P19 EC cells by an RNA-dependent RNA polymerase (2009), Iran. Biomed. J., 13, 19-25.
[Hyde 2009] Hyde, J.L.; Sosnovtsev, S.V.; Green, K.Y.; Wobus, C.; Virgin, H.W.; Mackenzie, J.M. Mouse norovirus replication is associated with virus-induced vesicle clusters originating from membranes derived from the secretory pathway (2009), J. Virol., 83, 9709-9719.
[Guo 2009] Guo, X.; Zhang, Z.; Gerstein, M.B.; Zheng, D. Small RNAs originated from pseudogenes: cis- or trans-acting? (2009), PLoS Comput. Biol., 5, e1000449.
[Ahn 2012] Ahn, D.G.; Choi, J.K.; Taylor, D.R.; Oh, J.W. Biochemical characterization of a recombinant SARS coronavirus nsp12 RNA-dependent RNA polymerase capable of copying viral RNA templates (2012), Arch. Virol., 157, 2095-2104.
[Duan 2013] Duan, G.; Saint, R.B.; Helliwell, C.A.; Behm, C.A.; Wang, M.B.; Waterhouse, P.M.; Gordon, K.H. C. elegans RNA-dependent RNA polymerases rrf-1 and ego-1 silence Drosophila transgenes by differing mechanisms (2013), Cell. Mol. Life Sci., 70, 1469-1481.
[Noble 2013] Noble, C.G.; Lim, S.P.; Chen, Y.L.; Liew, C.W.; Yap, L.; Lescar, J.; Shi, P.Y. Conformational flexibility of the dengue virus RNA-dependent RNA polymerase revealed by a complex with an inhibitor (2013), J. Virol., 87, 5291-5295.
[Ying 2010] Ying, X.B.; Dong, L.; Zhu, H.; Duan, C.G.; Du, Q.S.; Lv, D.Q.; Fang, Y.Y.; Garcia, J.A.; Fang, R.X.; Guo, H.S. RNA-dependent RNA polymerase 1 from Nicotiana tabacum suppresses RNA silencing and enhances viral infection in Nicotiana benthamiana (2010), Plant Cell, 22, 1358-1372.
[Song 2012] Song, X.; Wang, D.; Ma, L.; Chen, Z.; Li, P.; Cui, X.; Liu, C.; Cao, S.; Chu, C.; Tao, Y.; Cao, X. Rice RNA-dependent RNA polymerase 6 acts in small RNA biogenesis and spikelet development (2012), Plant J., 71, 378-389.
[Morse 2020] Morse, J.; Lalonde, T.; Xu, S.; Liu, W. Learning from the Past Possible urgent prevention and treatment options for severe acute respiratory infections caused by 2019-nCoV (2020), ChemBioChem, 21, 730-738 .
[Balakrishnan 2020] Balakrishnan, A.; Price, E.; Luu, C.; Shaul, J.; Wartchow, C.; Cantwell, J.; Vo, T.; DiDonato, M.; Spraggon, G.; Hekmat-Nejad, M. Biochemical characterization of respiratory syncytial virus RNA-dependent RNA polymerase complex (2020), ACS Infect. Dis., 6, 2800-2811 .
[Konkolova 2020] Konkolova, E.; Dejmek, M.; Hrebabecky, H.; Sala, M.; Boeserle, J.; Nencka, R.; Boura, E. Remdesivir triphosphate can efficiently inhibit the RNA-dependent RNA polymerase from various flaviviruses (2020), Antiviral Res., 182, 104899 .
[Smertina 2019] Smertina, E.; Urakova, N.; Strive, T.; Frese, M. Calicivirus RNA-dependent RNA polymerases Evolution, structure, protein dynamics, and function (2019), Front. Microbiol., 10, 1280 .
[Shen 2017] Shen, H.; Deng, M.; Zhang, Y. Effects of mutations on active site conformation and dynamics of RNA-dependent RNA polymerase from Coxsackievirus B3 (2017), J. Mol. Graph. Model., 77, 330-337 .
[Leibman 2018] Leibman, D.; Kravchik, M.; Wolf, D.; Haviv, S.; Weissberg, M.; Ophir, R.; Paris, H.S.; Palukaitis, P.; Ding, S.W.; Gaba, V.; Gal-On, A. Differential expression of cucumber RNA-dependent RNA polymerase 1 genes during antiviral defence and resistance (2018), Mol. Plant Pathol., 19, 300-312 .
[Liu 2020] Liu, C.; Shen, Y.; Qin, B.; Wen, H.; Cheng, J.; Mao, F.; Shi, W.; Tang, D.; Du, G.; Li, Y.; Wu, Y.; Cheng, Z. Oryza sativa RNA-dependent RNA polymerase 6 contributes to double-strand break formation in meiosis (2020), Plant Cell, 32, 3273-3289 .
[BRENDA reference 760229] BRENDA reference 760229